Pyridoxin (Vitamin B6) Biosynthesis (SEED subsystem)

Functional roles, each with the reactions it catalyses.

Pyridoxal kinase (EC 2.7.1.35)
  ATP + Pyridoxal <=> ADP + Pyridoxal phosphate + H+ (rxn00124)
  ATP + Pyridoxol <=> ADP + H+ + Pyridoxine phosphate (rxn01396)
  ATP + PM <=> ADP + H+ + Pyridoxamine phosphate (rxn01807)
NAD-dependent glyceraldehyde-3-phosphate dehydrogenase (EC 1.2.1.12)
  NAD + Phosphate + Glyceraldehyde3-phosphate <=> NADH + H+ + 1,3-Bisphospho-D-glycerate (rxn00781)
  H2O + NAD + D-Erythrose4-phosphate => NADH + 2 H+ + 4-Phosphoerythronate (rxn01331)
D-3-phosphoglycerate dehydrogenase (EC 1.1.1.95)
  NAD + 3-Phosphoglycerate <=> NADH + H+ + 3-Phosphonooxypyruvate (rxn01101)
Phosphoserine aminotransferase (EC 2.6.1.52)
  2-Oxoglutarate + phosphoserine <=> L-Glutamate + 3-Phosphonooxypyruvate (rxn02914)
  2-Oxoglutarate + 4-(Phosphonooxy)-threonine <=> L-Glutamate + 2-Oxo-3-hydroxy-4-phosphobutanoate (rxn03445)
Erythronate-4-phosphate dehydrogenase (EC 1.1.1.290)
  NAD + 4-Phosphoerythronate <=> NADH + H+ + 2-Oxo-3-hydroxy-4-phosphobutanoate (rxn02939)
D-erythrose-4-phosphate dehydrogenase (EC 1.2.1.72)
  H2O + NAD + D-Erythrose4-phosphate => NADH + 2 H+ + 4-Phosphoerythronate (rxn01331)
Pyridoxamine 5'-phosphate oxidase (EC 1.4.3.5)
  H2O + O2 + Pyridoxamine phosphate => NH3 + Pyridoxal phosphate + H2O2 (rxn00208)
  O2 + Pyridoxine phosphate => Pyridoxal phosphate + H2O2 (rxn00209)
1-deoxy-D-xylulose 5-phosphate synthase (EC 2.2.1.7)
  Pyruvate + H+ + Glyceraldehyde3-phosphate <=> CO2 + 1-deoxy-D-xylulose5-phosphate (rxn03909)
Pyridoxine 5'-phosphate synthase (EC 2.6.99.2)
  1-deoxy-D-xylulose5-phosphate + 3-Amino-2-oxopropyl phosphate => 2 H2O + Phosphate + H+ + Pyridoxine phosphate (rxn04070)
4-hydroxythreonine-4-phosphate dehydrogenase (EC 1.1.1.262)
  NAD + 4-(Phosphonooxy)-threonine <=> NADH + H+ + 2-Amino-3-oxo-4-phosphonooxybutyrate (rxn03951)
Pyridoxine biosynthesis glutamine amidotransferase, glutaminase subunit (EC 2.4.2.-)
  L-Glutamine + Glyceraldehyde3-phosphate + D-Ribulose5-phosphate => 3 H2O + Phosphate + Pyridoxal phosphate + L-Glutamate + H+ (rxn05144)
Pyridoxine biosynthesis glutamine amidotransferase, synthase subunit (EC 2.4.2.-)
  L-Glutamine + Glyceraldehyde3-phosphate + D-Ribulose5-phosphate => 3 H2O + Phosphate + Pyridoxal phosphate + L-Glutamate + H+ (rxn05144)

Class: Cofactors, Vitamins, Prosthetic Groups, Pigments > Pyridoxine